Ifitm3 (MGI:MGI:1913391)
GO-CAM causal activity model. Organism: Mus musculus.

Annotated activities:
- Ifitm3 acts causally upstream of or within type I interferon-mediated signaling pathway [PMID 20064371]
- Ifitm3 acts causally upstream of or within defense response to virus [PMID 20064371]
- Ifitm3 acts causally upstream of or within receptor-mediated endocytosis [PMID 24627473]
- Ifitm3 acts causally upstream of or within negative regulation of cell population proliferation [PMID 15184081]
Other statements:
- Ifitm3 (located in apical part of cell (part of epithelial cell; part of mouse)) [PMID 23639725]
- Ifitm3 (located in cell surface (part of mouse; part of blood cell)) [PMID 23639725]
- Ifitm3 (located in cell surface (part of mouse; part of endothelial cell)) [PMID 23639725]
- Ifitm3 (located in cytoplasm (part of allantois)) [PMID 23639725]
- Ifitm3 (located in cytoplasm (part of endothelial cell; part of mouse)) [PMID 23639725]
- Ifitm3 (located in cytoplasm (part of hindgut diverticulum endoderm)) [PMID 23639725]
- Ifitm3 (located in cytoplasm (part of mouse; part of blood cell)) [PMID 23639725]
- Ifitm3 (located in cytoplasm (part of primitive streak)) [PMID 23639725]
- Ifitm3 (located in cytoplasm (part of primordial germ cell of trunk mesenchyme)) [PMID 23639725]
- Ifitm3 (located in cytoplasmic vesicle) [PMID 15184081]
- Ifitm3 (located in endoplasmic reticulum) [PMID 20064371]
- Ifitm3 (located in nucleus) [PMID 23639725]
- Ifitm3 (located in plasma membrane) [PMID 24627473]
- Ifitm3 (part of protein-containing complex) [PMID 28246125]